Receptor: Icam1
Organism: Mus musculus
Protein name: Intercellular adhesion molecule 1

Ligands in cell-cell communication lists:
1. Cd209b (CD209 antigen-like protein B): listed by Baccin 2020, OmniPath ligrecextra; membrane ligand; curators' verdict: not expressed
2. Itgb2 (Integrin beta-2): listed by ConnectomeDB2025, NicheNet v1; most lists have ligand and receptor the other way round; inferred from the human pair; PMID 1980124
3. Areg (Amphiregulin): listed by NicheNet v1; predicted
4. Egfr (Epidermal growth factor receptor): listed by Baccin 2020; most lists have ligand and receptor the other way round; membrane ligand; curators' verdict: incorrect
5. Il2ra (Interleukin-2 receptor subunit alpha): listed by Baccin 2020; most lists have ligand and receptor the other way round; Interleukin; membrane ligand; curators' verdict: incorrect
6. Il2rg (Cytokine receptor common subunit gamma): listed by Baccin 2020; most lists have ligand and receptor the other way round; Interleukin; membrane ligand; curators' verdict: incorrect
7. Itgad+Itgb2: listed by Baccin 2020; membrane ligand; curators' verdict: correct; PMID 16988024
8. Itgal (Integrin alpha-L): listed by NicheNet v1; most lists have ligand and receptor the other way round
9. Itgal+Itgb2: listed by Baccin 2020; membrane ligand; curators' verdict: correct; PMID 16988024
10. Itgam (Integrin alpha-M): listed by NicheNet v1; most lists have ligand and receptor the other way round
11. Muc1 (Mucin-1): listed by ConnectomeDB2025; inferred from the human pair; PMID 22866263
12. Rps19 (Small ribosomal subunit protein eS19): listed by NicheNet v1; predicted
13. Selp (P-selectin): listed by ConnectomeDB2025; inferred from the human pair; PMID 14507735
14. Spn (Leukosialin): listed by OmniPath ligrecextra; most lists have ligand and receptor the other way round; PMID 1683685